Regulated entity: VARS2
Type: protein
Organism: Homo sapiens
Identifier: Q5ST30
Protein name: Valine--tRNA ligase, mitochondrial

Curated causal relations that act on it:
- QRICH1 (Transcriptional regulator QRICH1) increases the expression of VARS2 by transcriptional regulation.
  Evidence (PMID 33384352; Homo sapiens): QRICH1 promotes the expression of translation-related genes. our combined ChIP-seq and RNA-seq analyses identified that QRICH1 and ATF4 were enriched at the promoters of these specific tRNA synthetases, and that ER stress positively regulated their transcription (Fig. 4I). Together, these findings suggest that QRICH1 and ATF4 modulate tRNA metabolic processes to promote secreted protein synthesis during ER stress.